Organism: Homo sapiens
Source: CPAD, pathway

Members (2):
1. IL17A, RETN

Category: p38 MAPK/NF-kappa B signaling pathway